MNXR108324: R03666

Reaction: 1-piperideine = cadaverine
Not balanced or not checked.

The same reaction in each source database:
- KEGG R03666: Cadaverine <=> Piperideine
- ModelSEED rxn02605 (R03666): Cadaverine = Piperideine
